Complex: Septin complex
Organism: Saccharomyces cerevisiae S288C
Complex Portal accession: CPX-1675

A heterooligomeric complex, formed from GTP-binding proteins, that polymerizes end-to-end into filaments at the bud neck. Play a role in cytokinesis, assembling early in the cell cycle as a patch at the incipient bud site and forming a ring approximate 15 minutes before bud emergence, which transforms into an hour-glass shaped collar of cortical filaments that spans both sides of the mother-bud neck. This collar persists until just before cytokinesis, when it splits into two rings that occupy opposite sides of the neck. The septins at the bud neck serve as a structural scaffold that recruits different components involved in diverse processes at specific stages during the cell cycle. Septins are also involved in cell morphogenesis, bud site selection, chitin deposition, cell cycle regulation, cell compartmentalization and spore wall formation.

Properties: Septin protofilaments are composed of septin heterooctamers, with the core subunits CDC12-CDC3-CDC10-CDC10-CDC3-CDC12 with twof differential terminal subunitsCDC11 or SHS1, giving rise to two distinct septin heterooligomers. Octamers capped with CDC11polymerize end-to-end to form linear filaments that are often pairedwhilst the octamers capped with SHS1 appear to polymerize end-to-end into single filaments and/or laterally associate with each other into curved bundles or ring.

Gene Ontology: GTP binding (GO:0005525); structural constituent of cytoskeleton (GO:0005200); ascospore wall (GO:0005619); cellular bud neck septin ring (GO:0000144); cellular bud neck septin ring organization (GO:0032186); septin complex (GO:0031105)

Components:
CDC10 (Cell division control protein 10, UniProt P25342), 2 copies
CDC3 (Cell division control protein 3, UniProt P32457), 2 copies
CDC11 (Cell division control protein 11, UniProt P32458), 2 copies
CDC12 (Cell division control protein 12, UniProt P32468), 2 copies
SHS1 (Seventh homolog of septin 1, UniProt Q07657)

Evidence: physical interaction evidence used in manual assertion (ECO:0000353); intact:EBI-2431364
References: PMID 29979831